Organism: Acidovorax sp. (strain JS42)

Member: 7-cyano-7-deazaguanine synthase, gene queC (Ajs_2744), UniProt A1W9G0, EC 6.3.4.20
  7-carboxy-7-carbaguanine + NH4(+) + 2 ATP => 7-cyano-7-carbaguanine + 2 AMP + 2 diphosphate + 2 H(+) [RHEA:27982]
  7-carboxy-7-carbaguanine + ATP + H(+) => 7-carboxyadenylyl-7-carbaguanine + diphosphate [RHEA:85175]
  7-carboxyadenylyl-7-carbaguanine + NH4(+) => 7-amido-7-carbaguanine + AMP + 2 H(+) [RHEA:85179]
  7-amido-7-carbaguanine + ATP => 7-iminomethyladenylyl-7-carbaguanine + diphosphate [RHEA:85183]
  7-iminomethyladenylyl-7-carbaguanine => 7-cyano-7-carbaguanine + AMP + H(+) [RHEA:85187]
  Cofactors: Zn(2+)
  Evidence for the pathway: by sequence model

Pathway: 7-cyano-7-deazaguanine biosynthesis (purine metabolism) in Acidovorax sp. (strain JS42).
